ModelSEED biochemistry: compounds

2,5,6-triamino-4-hydroxypyrimidine (cpd37753): formula C4H7N5O, charge 0; SMILES Nc1nc(N)c(N)c(=O)[nH]1; InChIKey SYEYEGBZVSWYPK-UHFFFAOYSA-N; synonyms 2,4,5-Triamino-6-pyrimidinol; 2,5,6-Triamino-4-pyrimidinol; 2,5,6-triaminopyrimidin-4(1H)-one; 4-hydroxy-2,5,6-triaminopyrimidine; 6-Hydroxy-2,4,5-triaminopyrimidine; ChEBI 137796; reaction: H2O + 2,5-Diamino-6-(5'-phosphoribosylamino)-4-pyrimidineone <=> ribose-5-phosphate + 2,5,6-triamino-4-hydroxypyrimidine (rxn49548)
7-oxo-taurodeoxycholate (cpd37755): formula C26H42NO7S, charge -1; SMILES C[C@H](CCC(=O)NCCS(=O)(=O)[O-])[C@H]1CC[C@H]2[C@@H]3C(=O)C[C@@H]4C[C@H](O)CC[C@]4(C)[C@H]3C[C@H](O)[C@]12C; InChIKey VXWYZDSFMHCNQA-UUGCEIAESA-M; synonyms 2-{[(3alpha,5beta,12alpha)-3,12-dihydroxy-7,24-dioxocholan-24-yl]amino}ethane-1-sulfonate; 2[(3alpha,12alpha-dihydroxy-7,24-dioxo-5beta-cholan-24-yl)amino]ethane-1-sulfonate; 7-ketotaurodeoxycholate; N-(3alpha,12alpha-dihydroxy-7-oxo-5beta-cholan-24-oyl)taurine(1-); ChEBI 137820; reaction: NAD + Taurocholate <=> NADH + H+ + 7-oxo-taurodeoxycholate (rxn53582)
7-oxo-glycodeoxycholate (cpd37756): formula C26H40NO6, charge -1; SMILES C[C@H](CCC(=O)NCC(=O)[O-])[C@H]1CC[C@H]2[C@@H]3C(=O)C[C@@H]4C[C@H](O)CC[C@]4(C)[C@H]3C[C@H](O)[C@]12C; InChIKey LSIUQFINAGKPOI-OOHCVHQXSA-M; synonyms 7-ketoglycodeoxycholate; N-(3alpha,12alpha-dihydroxy-7-oxo-5beta-cholan-24-oyl)glycinate; {[(3alpha,5beta,12alpha)-3,12-dihydroxy-7,24-dioxocholan-24-yl]amino}acetate; ChEBI 137824; reaction: NAD + Glycocholate <=> NADH + H+ + 7-oxo-glycodeoxycholate (rxn53583)
(5Z,8Z,11Z,14Z)-eicosatetraenamide (cpd37757): formula C20H33NO, charge 0; SMILES CCCCC/C=C\C/C=C\C/C=C\C/C=C\CCCC(N)=O; InChIKey BNBSCAZCQDLUDU-DOFZRALJSA-N; synonyms (5Z,8Z,11Z,14Z)-icosa-5,8,11,14-tetraenamide; (all-Z)-5,8,11,14-eicosatetraenamide; 5(Z),8(Z),11(Z),14(Z)-eicosatetraenamide; 5Z,8Z,11Z,14Z-eicosatetraenamide; 5Z,8Z,11Z,14Z-eicosatetraenoyl amine; all-cis-5,8,11,14-arachidonamide; arachidonamide; arachidonic acid amide; ChEBI 137830; reaction: H2O + (5Z,8Z,11Z,14Z)-eicosatetraenamide => NH3 + Arachidonate (rxn55379)
7beta-hydroxy-3,12-dioxo-5beta-cholan-24-oate (cpd37758): formula C24H35O5, charge -1; SMILES C[C@H](CCC(=O)[O-])[C@H]1CC[C@H]2[C@@H]3[C@@H](O)C[C@@H]4CC(=O)CC[C@]4(C)[C@H]3CC(=O)[C@]12C; InChIKey LOGQGKJLNOCUQM-XDFFKFLRSA-M; synonyms (5beta,7beta)-7-hydroxy-3,12-dioxocholan-24-oate; ChEBI 137882; reaction: NADP + 7beta-hydroxy-3,12-dioxo-5beta-cholan-24-oate <=> NADPH + H+ + Dehydrocholic acid (rxn53584)
3alpha,7beta-dihydroxy-12-oxo-5beta-cholan-24-oate (cpd37759): formula C24H37O5, charge -1; SMILES C[C@H](CCC(=O)[O-])[C@H]1CC[C@H]2[C@@H]3[C@@H](O)C[C@@H]4C[C@H](O)CC[C@]4(C)[C@H]3CC(=O)[C@]12C; InChIKey MIHNUBCEFJLAGN-RAEYQWLJSA-M; synonyms (3alpha,5beta,7beta)-3,7-dihydroxy-12-oxocholan-24-oate; 12-ketoursodeoxycholate; 12-oxoursodeoxycholate; ChEBI 137886; reaction: NADP + 3alpha,7beta-dihydroxy-12-oxo-5beta-cholan-24-oate <=> NADPH + H+ + 7,12-dioxo-lithocholate (rxn53585)
TDP-alpha-D-glucose (cpd37760): formula C16H24N2O17P2, charge -2; SMILES Cc1cn([C@@H]2O[C@H](COP(=O)([O-])OP(=O)([O-])O[C@H]3O[C@H](CO)[C@@H](O)[C@H](O)[C@H]3O)[C@@H](O)[C@H]2O)c(=O)[nH]c1=O; InChIKey PNFJZOCDYNFHQC-ZATQAWDKSA-L; ChEBI 137931; reaction: D-glucose-6-phosphate + TDP-alpha-D-glucose <=> H+ + Trehalose 6-phosphate + TDP (rxn53589)
N(4)-methyl-dCMP residue (cpd37761): formula C10H13N3O6PR2, charge -1; SMILES *O[C@H]1C[C@H](n2ccc(NC)nc2=O)O[C@@H]1COP(*)(=O)[O-]; ChEBI 137933
a beta-D-galactosyl-(1->4)-[alpha-L-fucosyl-(1->3)]-N-acetyl-beta-D-glucosaminyl derivative (cpd37762): formula C20H34NO15R, charge 0; SMILES *O[C@@H]1O[C@H](CO)[C@@H](O[C@@H]2O[C@H](CO)[C@H](O)[C@H](O)[C@H]2O)[C@H](O[C@@H]2O[C@@H](C)[C@@H](O)[C@@H](O)[C@@H]2O)[C@H]1NC(C)=O; ChEBI 137941; reaction: beta-D-Galactosyl-1,4-N-acetyl-D-glucosaminyl-glycoprotein + GDP-beta-L-fucose <=> GDP + H+ + a beta-D-galactosyl-(1->4)-[alpha-L-fucosyl-(1->3)]-N-acetyl-beta-D-glucosaminyl derivative (rxn48894)
an alpha-Neu5Ac-(2->3)-beta-D-Gal-(1->3)-[alpha-Neu5Ac-(2->6)]-beta-D-GlcNAc-R (cpd37763): formula C36H56N3O27R, charge -2; SMILES *O[C@@H]1O[C@H](CO[C@]2(C(=O)[O-])C[C@H](O)[C@@H](NC(C)=O)[C@H]([C@H](O)[C@H](O)CO)O2)[C@H](O)[C@H](O[C@@H]2O[C@H](CO)[C@H](O)[C@H](O[C@]3(C(=O)[O-])C[C@H](O)[C@@H](NC(C)=O)[C@H]([C@H](O)[C@H](O)CO)O3)[C@H]2O)[C@H]1NC(C)=O; ChEBI 137942; reaction: CMP-N-acetylneuraminate + alpha-N-Acetylneuraminyl-2,3-beta-D-galactosyl-1,3-N-acetyl-D- galactosaminyl-R <=> CMP + H+ + an alpha-Neu5Ac-(2->3)-beta-D-Gal-(1->3)-[alpha-Neu5Ac-(2->6)]-beta-D-GlcNAc-R (rxn55615)
O(3)-(beta-D-galactosyl-(1->3)-N-acetyl-alpha-D-galactosaminyl)-L-threonine residue (cpd37764): formula C18H31N2O12R2, charge 1; SMILES *[NH2+][C@H](C(*)=O)[C@@H](C)O[C@H]1O[C@H](CO)[C@H](O)[C@H](O[C@@H]2O[C@H](CO)[C@H](O)[C@H](O)[C@H]2O)[C@H]1NC(C)=O; ChEBI 137950
N(6)-(E)-but-2-enoyl-L-lysine residue (cpd37765): formula C10H17N2O2R2, charge 1; SMILES *[NH2+][C@@H](CCCCNC(=O)/C=C/C)C(*)=O; synonyms N(6)-crotonyl-L-lysine residue; ChEBI 137954
N(6)-butanoyl-L-lysine residue (cpd37766): formula C10H19N2O2R2, charge 1; SMILES *[NH2+][C@@H](CCCCNC(=O)CCC)C(*)=O; ChEBI 137955
N(6)-acyl-L-lysine residue (cpd37767): formula C7H12N2O2R3, charge 1; SMILES *[NH2+][C@@H](CCCCNC(*)=O)C(*)=O; ChEBI 137967
a methylated secondary amine (cpd37768): formula CH4NR2, charge 1; SMILES *[NH+](*)C; synonyms methylated secondary amine(1+); ChEBI 137984; reaction: S-Adenosyl-L-methionine + Secondary amine <=> S-Adenosyl-homocysteine + H+ + a methylated secondary amine (rxn53598)
19-hydroxy-prostaglandin I2 (cpd37769): formula C20H31O6, charge -1; SMILES CC(O)CCC[C@H](O)/C=C/[C@@H]1[C@H]2C/C(=C/CCCC(=O)[O-])O[C@H]2C[C@H]1O; InChIKey PGRXDTJFXIPRSO-QAQUDUTNSA-M; synonyms (5Z,13E,15S)-11alpha,15,19-trihydroxy-6,9alpha-epoxyprosta-5,13-dien-1-oate; (5Z,9alpha,11alpha,13E,15S)-11,15,19-trihydroxy-6,9-epoxyprosta-5,13-dien-1-oate; 19-hydroxy-PGI2(1-); ChEBI 137987; reaction: O2 + PGI2 + reduced [NADPH--hemoprotein reductase] <=> H2O + H+ + 19-hydroxy-prostaglandin I2 + oxidized [NADPH--hemoprotein reductase] (rxn53600)
19-hydroxy-thromboxane A2 (cpd37770): formula C20H31O6, charge -1; SMILES CC(O)CCC[C@H](O)/C=C/[C@H]1O[C@H]2C[C@H](O2)[C@@H]1C/C=C\CCCC(=O)[O-]; InChIKey WOQBOHYWWJRXPR-SVALGRSTSA-M; synonyms (5Z,13E,15S)-9alpha,11alpha-epoxy-15,19-dihydroxythromboxa-5,13-dien-1-oate; 19-hydroxy-TXA2(1-); ChEBI 137988; reaction: O2 + Thromboxane A2 + reduced [NADPH--hemoprotein reductase] <=> H2O + H+ + 19-hydroxy-thromboxane A2 + oxidized [NADPH--hemoprotein reductase] (rxn53601)
18-hydroxy-thromboxane A2 (cpd37771): formula C20H31O6, charge -1; SMILES CCC(O)CC[C@H](O)/C=C/[C@H]1O[C@H]2C[C@H](O2)[C@@H]1C/C=C\CCCC(=O)[O-]; InChIKey BFIKSPBWSHKXFY-XLQYSURASA-M; synonyms (5Z,13E,15S)-9a,11a-epoxy-15,18-dihydroxythromboxa-5,13-dien-1-oate; (5Z,13E,15S)-9alpha,11alpha-epoxy-15,18-dihydroxythromboxa-5,13-dien-1-oate; 18-hydroxy-TXA2(1-); 18-hydroxy-TXA2; 18-hydroxythromboxane A2; MetaCyc CPD-24532; ChEBI 137989; reaction: O2 + Thromboxane A2 + reduced [NADPH--hemoprotein reductase] <=> H2O + H+ + 18-hydroxy-thromboxane A2 + oxidized [NADPH--hemoprotein reductase] (rxn53602)
O-[S-gamma-L-glutamylpantetheine-4'-phosphoryl]serine residue (cpd37772): formula C19H33N4O11PR2S, charge 0; SMILES *[NH2+][C@@H](COP(=O)([O-])OCC(C)(C)[C@@H](O)C(=O)NCCC(=O)NCCSC(=O)CC[C@H]([NH3+])C(=O)[O-])C(*)=O; synonyms O-[S-(gamma-L-glutamyl)pantetheine-4'-phosphoryl]serine(1-) residue; ChEBI 137996
O-[S-4-aminobutanoylpantetheine-4'-phosphoryl]serine residue (cpd37773): formula C18H34N4O9PR2S, charge 1; SMILES *[NH2+][C@@H](COP(=O)([O-])OCC(C)(C)[C@@H](O)C(=O)NCCC(=O)NCCSC(=O)CCC[NH3+])C(*)=O; synonyms O-[S-(4-aminobutyryl)pantetheine-4'-phosphoryl]serine zwitterionic residue; ChEBI 137997
O-[S-4-(gamma-L-glutamylamino)butanoylpantetheine-4'-phosphoryl]serine residue (cpd37774): formula C23H40N5O12PR2S, charge 0; SMILES *[NH2+][C@@H](COP(=O)([O-])OCC(C)(C)[C@@H](O)C(=O)NCCC(=O)NCCSC(=O)CCCNC(=O)CC[C@H]([NH3+])C(=O)[O-])C(*)=O; synonyms O-{S-[4-(gamma-L-glutamylamino)butyryl]pantetheine-4'-phosphoryl}serine(1-) residue; ChEBI 137998
O-[S-4-(gamma-L-glutamylamino)-(2S)-2-hydroxybutanoylpantetheine-4'-phosphoryl]serine residue (cpd37775): formula C23H40N5O13PR2S, charge 0; SMILES *[NH2+][C@@H](COP(=O)([O-])OCC(C)(C)[C@@H](O)C(=O)NCCC(=O)NCCSC(=O)[C@@H](O)CCNC(=O)CC[C@H]([NH3+])C(=O)[O-])C(*)=O; synonyms O-[S-4-(gamma-L-glutamylamino)-(2S)-2-hydroxybutyrylpantetheine-4'-phosphoryl]serine(1-) residue; ChEBI 137999
N(6)-propanoyl-L-lysine residue (cpd37782): formula C9H17N2O2R2, charge 1; SMILES *[NH2+][C@@H](CCCCNC(=O)CC)C(*)=O; synonyms N(6)-propanoyllysine residue; N(6)-propionyl-L-lysine residue; N(6)-propionyllysine residue; ChEBI 138019
(3S)-3-hydroxy-L-histidine residue (cpd37783): formula C6H8N3O2R2, charge 1; SMILES *[NH2+][C@H](C(*)=O)[C@H](O)c1c[nH]cn1; synonyms a [protein]-(3S)-3-hydroxy-L-histidine; MetaCyc Protein-S3-hydroxy-L-histidine; ChEBI 138021; reaction: O2 + 2-Oxoglutarate + Protein-Histidines <=> CO2 + Succinate + H+ + (3S)-3-hydroxy-L-histidine residue (rxn60256)
an N-acetyl-beta-D-galactosaminyl-(1->4)-N-acetyl-beta-D-glucosaminyl derivative (cpd37784): formula C16H27N2O11R, charge 0; SMILES *O[C@@H]1O[C@H](CO)[C@@H](O[C@@H]2O[C@H](CO)[C@H](O)[C@H](O)[C@H]2NC(C)=O)[C@H](O)[C@H]1NC(C)=O; ChEBI 138027; reaction: N-Acetyl-beta-D-glucosaminyl-glycopeptide + UDP-GalNAc <=> UDP + H+ + an N-acetyl-beta-D-galactosaminyl-(1->4)-N-acetyl-beta-D-glucosaminyl derivative (rxn49353)
(2E,6E)-hedycaryol (cpd37785): formula C15H26O, charge 0; SMILES C/C1=C\C[C@H](C(C)(C)O)CC/C(C)=C/CC1; InChIKey SDMLCXJKAYFHQM-MKJLVJGCSA-N; synonyms (1E,4E,7R)-germacra-1(10),4-dien-11-ol; 2-[(1R,3E,7E)-4,8-dimethylcyclodeca-3,7-dien-1-yl]propan-2-ol; ChEBI 138043; reaction: H2O + Farnesyldiphosphate => PPi + (2E,6E)-hedycaryol (rxn53626)
(2Z,6E)-hedycaryol (cpd37786): formula C15H26O, charge 0; SMILES C/C1=C/C[C@H](C(C)(C)O)CC/C(C)=C/CC1; InChIKey SDMLCXJKAYFHQM-NCUXMUJLSA-N; synonyms (1E,4Z,7R)-germacra-1(10),4-dien-11-ol; 2-[(1R,3Z,7E)-4,8-dimethylcyclodeca-3,7-dien-1-yl]propan-2-ol; ChEBI 138044; reaction: H2O + Farnesyldiphosphate => PPi + (2Z,6E)-hedycaryol (rxn53627)
pseudolaratriene (cpd37787): formula C20H32, charge 0; SMILES CC(C)=CC/C=C(/C)[C@@H]1CC[C@@]2(C)CC=C(C)CC[C@H]12; InChIKey FUOLWDALQQTTKB-OHAZERQJSA-N; synonyms rel-(3R,3aR,8aS)-6,8a-dimethyl-3-[(2Z)-6-methylhepta-2,5-dien-2-yl]-1,2,3,3a,4,5,8,8a-octahydroazulene; ChEBI 138050; reaction: Geranylgeranyl diphosphate => PPi + pseudolaratriene (rxn53635)
(3S)-3,4-dihydroxy-L-proline residue (cpd37788): formula C5H7NO3R2, charge 0; SMILES *C(=O)[C@@H]1[C@@H](O)C(O)CN1*; ChEBI 138052
5-methoxycarbonylmethoxyuridine residue (cpd37789): formula C12H14N2O11PR2, charge -1; SMILES *O[C@H]1[C@@H](O)[C@H](n2cc(OCC(=O)OC)c(=O)[nH]c2=O)O[C@@H]1COP(*)(=O)[O-]; ChEBI 138053
N-terminal L-alanine-L-proline-L-lysine residue (cpd37791): formula C14H27N4O3R, charge 2; SMILES *C(=O)[C@H](CCCC[NH3+])NC(=O)[C@@H]1CCCN1C(=O)[C@H](C)[NH3+]; ChEBI 138057
N-terminal N-methyl-L-alanyl-L-prolyl-L-lysine residue (cpd37792): formula C15H29N4O3R, charge 2; SMILES *C(=O)[C@H](CCCC[NH3+])NC(=O)[C@@H]1CCCN1C(=O)[C@H](C)[NH2+]C; ChEBI 138058
N-terminal L-seryl-L-prolyl-L-lysine residue (cpd37793): formula C14H27N4O4R, charge 2; SMILES *C(=O)[C@H](CCCC[NH3+])NC(=O)[C@@H]1CCCN1C(=O)[C@@H]([NH3+])CO; ChEBI 138061
N-terminal N-methyl-L-seryl-L-prolyl-L-lysine residue (cpd37794): formula C15H29N4O4R, charge 2; SMILES *C(=O)[C@H](CCCC[NH3+])NC(=O)[C@@H]1CCCN1C(=O)[C@H](CO)[NH2+]C; ChEBI 138062
N-acetyl-beta-D-glucosaminyl-(1->2)-alpha-D-mannosyl-L-threonine residue (cpd37796): formula C18H31N2O12R2, charge 1; SMILES *[NH2+][C@H](C(*)=O)[C@@H](C)O[C@H]1O[C@H](CO)[C@@H](O)[C@H](O)[C@@H]1O[C@@H]1O[C@H](CO)[C@@H](O)[C@H](O)[C@H]1NC(C)=O; ChEBI 138067
5-formyl CMP residue (cpd37797): formula C10H11N3O8PR2, charge -1; SMILES *O[C@H]1[C@@H](O)[C@H](n2cc(C=O)c(N)nc2=O)O[C@@H]1COP(*)(=O)[O-]; ChEBI 138075